Pathway figure: RIG-I Like Receptors and Their Signaling Crosstalk in the Regulation of Antiviral Immunity
Paper: RIG-I Like Receptors and Their Signaling Crosstalk in the Regulation of Antiviral Immunity. Hilario J Ramos, et al. Curr Opin Virol. 2011 Sep;1(3):167-176. PMC3177754, F3
Automatic matches of the figure's words to Homo sapiens gene names (unchecked): VV, TRIM25, IRF3

Caption: The RLR signalsome is shown including the RNA Polymerase/RIG-I pathway for indirect recognition of cytosolic foreign DNA. Viral proteins known to block RLR signaling are shown with lines associating the specific factors they target. Viruses or viral Genus are denoted in parenthesis next to their specific proteins.Abbreviations: CCHFV (Crimean Congo Hemorrhagic Fever virus), BDV(Borna Disease virus), HTNV (Haantan Virus).
